Pathway figure: Farnesoid X Receptor (FXR) agonists in non-alcoholic hepatitis
Paper: Therapeutic Targets, Novel Drugs, and Delivery Systems for Diabetes associated NAFLD and Liver Fibrosis. Virender Kumar, et al. Adv Drug Deliv Rev. ;176:113888-113888. PMC8440458, F2
Text mining of the figure suggests these Homo sapiens genes: CYP7A1, FGFR4, FGF19

Caption: A) The role of FXRs in bile homeostasis and liver disease. B) Various FXR binding agents. CYP7A1 activity affects the overall rate of bile acid synthesis. Hepatic FXR activation reduces CYP7A1 mRNA expression by activating small heterodimer partner (SHP). FXR signaling plays an essential role in the control of hepatic de novo lipogenesis via SHP- mediated inhibition of SREBP-1c. SHP is also expressed in HSCs, and FXR ligands inhibit their activation and collagen synthesis. In enterocytes, FXR through Ileal bile acid-binding protein (IBABP), induces intestinal hormone fibroblast growth factor 19 (FGF19), which activates FGF receptor 4 (FGFR4) signaling in hepatocytes to inhibit CYP7A1 via triggering the extracellular stress-activated receptor kinase 1/2 (ERK1/2) pathway. Obeticholic acid (OCA), a semi-synthetic bile acid analogue of 6α-ethyl-chenodeoxycholic acid (6-ECDCA), is used as a medication for treatment of primary biliary cholangitis. In REGENERATE trial, OCA improved fibrosis in NASH patients.
